# Transferred to 1.3.1.69
EC 1.1.1.242
Class: Oxidoreductases > Acting on the CH-OH group of donors > With NAD+ or NADP+ as acceptor

Comment:
* Transferred entry: zeatin reductase. Now EC 1.3.1.69, zeatin reductase

History:
* EC 1.1.1.242 created 1992, deleted 2001
